Reaction: 2-(L-cystein-S-yl)-2-(1H-indol-3-yl)-acetonitrile + L-glutamate = 2-(glycyl-L-cystein-S-yl)-2-(1H-indol-3-yl)acetonitrile + H2O
Not balanced or not checked.
Compounds:
- 2-(L-cystein-S-yl)-2-(1H-indol-3-yl)-acetonitrile (MNXM11868; chebi:79191), C13H13N3O2S, charge 0, SMILES N#CC(SC[C@H]([NH3+])C(=O)[O-])C1=CNC2=C1C=CC=C2
- L-glutamate (MNXM741173; chebi:29985), C5H8NO4, charge -1, SMILES [NH3+][C@@H](CCC(=O)[O-])C(=O)[O-]
- 2-(glycyl-L-cystein-S-yl)-2-(1H-indol-3-yl)acetonitrile (MNXM11870; chebi:136832), C15H16N4O3S, charge 0, SMILES N#CC(SC[C@H]([NH3+])C(=O)NCC(=O)[O-])C1=CNC2=CC=CC=C21
- H2O (WATER; mnx:WATER), H2O, charge 0, SMILES [H]O[H]

The same reaction in each source database:
- ModelSEED: H2O + 2-amino-4-[(1-carboxy-2-{[cyano(1H-indol-3-yl)methyl]sulfanyl}ethyl)carbamoyl]butanoic acid = L-Glutamate + 2-amino-3-{[cyano(1H-indol-3-yl)methyl]sulfanyl}propanoic acid

Names: RXN-11665.c

Source identifiers: ModelSEED rxn22035
MetaNetX MNXR176125
